CCW14 (SGD:S000006429)
GO-CAM causal activity model. Organism: Saccharomyces cerevisiae S288C.

Annotated activities:
- CCW14 acts in fungal-type cell wall organization [mutant phenotype: PMID 9079899]
- CCW14 has structural constituent of cell wall [direct assay: PMID 9079899]
Other statements:
- CCW14 (located in cell periphery) [high throughput direct assay: PMID 26928762]
- CCW14 (located in fungal-type cell wall) [direct assay: PMID 9079899]
- CCW14 (located in mitochondrion) [high throughput direct assay: PMID 14562095]